Nr4a2 (nuclear receptor subfamily 4, group A, member 2)
Mus musculus, PhosphoSitePlus regulatory sites

Protein type: DNA-binding; Nuclear receptor
UniProt: Q06219

Modified sites with a known effect (3):
- S126 phosphorylation: SVYYKPSsPPTPSTP | function: intracellular localization | note: cytoplasmic translocation, required for H2O2-induced necrosis | PMID 25752609
- T129 phosphorylation: YKPSSPPtPSTPSFQ | function: intracellular localization | note: cytoplasmic translocation, required for H2O2-induced necrosis | PMID 25752609
- T132 phosphorylation: SSPPTPStPSFQVQH | function: intracellular localization | note: cytoplasmic translocation, required for H2O2-induced necrosis | PMID 25752609
